# C5a-C6a:N1a+*-*+O6a:C1b+O5a-C1b+O6a
KEGG reaction class RC00010 (atom-type changes at the reaction centre, the different atoms and the matched atoms)

Substrate-product pairs
- L-Glutamate / L-Glutamine
- L-Aspartate / L-Asparagine
- L-Asparaginyl-tRNA(Asn) / L-Aspartyl-tRNA(Asn)
- Malonyl-[acyl-carrier protein] / Malonamoyl-[acyl-carrier protein]
- 5-Aminopentanoate / 5-Aminopentanamide
- Cobyrinate / Cobyrinate c-monamide
- Malonyl-CoA / Malonamoyl-CoA
- Indole-3-acetate / (Indol-3-yl)acetamide
- Cob(II)yrinate a,c diamide / Cobyrinate c-monamide
- D-Glutamate / D-Glutamine
- Protein glutamate / Protein glutamine
- Glutaminyl-tRNA / L-Glutamyl-tRNA(Gln)
- 4-Guanidinobutanoate / 4-Guanidinobutanamide
- 2-Phenylacetamide / Phenylacetic acid
- L-Carnitine / L-Carnitinamide
- Prokaryotic ubiquitin-like protein / [Prokaryotic ubiquitin-like protein]-L-glutamine
- beta-Alanine / beta-Alaninamide
- Dicarboxylate / Monoamide of dicarboxylate
- L-Aspartyl-protein / L-Asparaginyl-protein
- L-Glutaminyl-peptide / L-Glutamyl-protein
- alpha-N-Peptidyl-L-glutamate / alpha-N-Peptidyl-L-glutamine
- Oxaloacetate / 2-Oxosuccinamate
- (9Z)-Octadecenoic acid / Oleamide
- Pentanoate / Pentanamide
- 2-Oxoglutarate / 2-Oxoglutaramate
- Biotin / Biotin amide

Reactions
- L-Glutamine + D-Fructose 6-phosphate <=> L-Glutamate + D-Glucosamine 6-phosphate (R00768)
- ATP + Deamino-NAD+ + L-Glutamine + H2O <=> AMP + Diphosphate + NAD+ + L-Glutamate (R00257)
- D-Ribose 5-phosphate + D-Glyceraldehyde 3-phosphate + L-Glutamine <=> Pyridoxal phosphate + L-Glutamate + 3 H2O + Orthophosphate (R10089)
- Adenosyl cobyrinate a,c diamide + 4 L-Glutamine + 4 ATP + 4 H2O <=> Adenosyl cobyrinate hexaamide + 4 L-Glutamate + 4 Orthophosphate + 4 ADP (R05225)
- L-Asparagine + H2O <=> L-Aspartate + Ammonia (R00485)
- Hydrogenobyrinate + 2 L-Glutamine + 2 ATP + 2 H2O <=> Hydrogenobyrinate a,c diamide + 2 Orthophosphate + 2 L-Glutamate + 2 ADP (R05224)
- ATP + L-Aspartate + L-Glutamine + H2O <=> AMP + Diphosphate + L-Asparagine + L-Glutamate (R00578)
- L-Asparaginyl-tRNA(Asn) + L-Glutamate + Orthophosphate + ADP <=> L-Aspartyl-tRNA(Asn) + L-Glutamine + ATP + H2O (R04212)
- ATP + Malonyl-[acyl-carrier protein] + L-Glutamine + H2O <=> AMP + Diphosphate + Malonamoyl-[acyl-carrier protein] + L-Glutamate (R11515)
- 2 L-Glutamate + NADP+ <=> L-Glutamine + 2-Oxoglutarate + NADPH + H+ (R00114)
- 5-Aminopentanamide + H2O <=> 5-Aminopentanoate + Ammonia (R02273)
- Cobyrinate + L-Glutamine + ATP + H2O <=> Cobyrinate c-monamide + L-Glutamate + ADP + Orthophosphate (R09598)
- ATP + Malonyl-CoA + L-Glutamine + H2O <=> AMP + Diphosphate + Malonamoyl-CoA + L-Glutamate (R09195)
- (Indol-3-yl)acetamide + H2O <=> Indole-3-acetate + Ammonia (R03096)
- Cobyrinate c-monamide + L-Glutamine + ATP + H2O <=> Cob(II)yrinate a,c diamide + L-Glutamate + ADP + Orthophosphate (R09599)
- D-Glutamine + H2O <=> D-Glutamate + Ammonia (R01579)
- 6-Thioxanthine 5'-monophosphate + ATP + L-Glutamine + H2O <=> 6-Thioguanosine monophosphate + AMP + Diphosphate + L-Glutamate (R08244)
- Protein glutamine + H2O <=> Protein glutamate + Ammonia (R02622)
- Undecaprenyl-diphospho-N-acetylmuramoyl-(N-acetylglucosamine)-L-alanyl-gamma-D-glutamyl-L-lysyl-D-alanyl-D-alanine + L-Glutamine + ATP + H2O <=> Undecaprenyl-diphospho-N-acetylmuramoyl-(N-acetylglucosamine)-L-alanyl-D-isoglutaminyl-L-lysyl-D-alanyl-D-alanine + L-Glutamate + ADP + Orthophosphate (R08855)
- Glutaminyl-tRNA + L-Glutamate + Orthophosphate + ADP <=> L-Glutamyl-tRNA(Gln) + L-Glutamine + ATP + H2O (R03905)
- 4-Guanidinobutanamide + H2O <=> 4-Guanidinobutanoate + Ammonia (R03180)
- N-(5'-Phospho-D-1'-ribulosylformimino)-5-amino-1-(5''-phospho-D-ribosyl)-4-imidazolecarboxamide + L-Glutamine <=> D-erythro-1-(Imidazol-4-yl)glycerol 3-phosphate + 1-(5'-Phosphoribosyl)-5-amino-4-imidazolecarboxamide + L-Glutamate (R04558)
- 2 ATP + L-Glutamine + HCO3- + H2O <=> 2 ADP + Orthophosphate + L-Glutamate + Carbamoyl phosphate (R00575)
- 2-Phenylacetamide + H2O <=> Phenylacetic acid + Ammonia (R02540)
- ATP + L-Aspartate + Ammonia <=> AMP + Diphosphate + L-Asparagine (R00483)
- L-Carnitinamide + H2O <=> L-Carnitine + Ammonia + H+ (R01922)
- ATP + L-Glutamate + Ammonia <=> ADP + Orthophosphate + L-Glutamine (R00253)
- ATP + Xanthosine 5'-phosphate + L-Glutamine + H2O <=> AMP + Diphosphate + GMP + L-Glutamate (R01231)
- [Prokaryotic ubiquitin-like protein]-L-glutamine + H2O <=> Prokaryotic ubiquitin-like protein + Ammonia (R11209)
- beta-Alaninamide + H2O <=> beta-Alanine + Ammonia (R09648)
- Monoamide of dicarboxylate + H2O <=> Dicarboxylate + Ammonia (R03804)
- L-Asparaginyl-protein + H2O <=> L-Aspartyl-protein + Ammonia (R11559)
- L-Glutaminyl-peptide + H2O <=> L-Glutamyl-protein + Ammonia (R11560)
- alpha-N-Peptidyl-L-glutamine + H2O <=> alpha-N-Peptidyl-L-glutamate + Ammonia (R04341)
- 2-Oxosuccinamate + H2O <=> Oxaloacetate + Ammonia (R00348)
- Oleamide + H2O <=> (9Z)-Octadecenoic acid + Ammonia (R09537)
- ATP + L-Aspartate + Ammonia <=> ADP + Orthophosphate + L-Asparagine (R00482)
- ATP + 5'-Phosphoribosyl-N-formylglycinamide + L-Glutamine + H2O <=> ADP + Orthophosphate + 2-(Formamido)-N1-(5'-phosphoribosyl)acetamidine + L-Glutamate (R04463)
- Cobyrinate + 2 L-Glutamine + 2 ATP + 2 H2O <=> Cob(II)yrinate a,c diamide + 2 L-Glutamate + 2 ADP + 2 Orthophosphate (R05815)
- 5-Phosphoribosylamine + Diphosphate + L-Glutamate <=> L-Glutamine + 5-Phospho-alpha-D-ribose 1-diphosphate + H2O (R01072)
- 2 L-Glutamate + NAD+ <=> L-Glutamine + 2-Oxoglutarate + NADH + H+ (R00093)
- 2 L-Glutamate + 2 Oxidized ferredoxin <=> L-Glutamine + 2-Oxoglutarate + 2 Reduced ferredoxin + 2 H+ (R00021)
- ATP + UTP + L-Glutamine + H2O <=> ADP + Orthophosphate + CTP + L-Glutamate (R00573)
- Pentanamide + H2O <=> Pentanoate + Ammonia (R02938)
- 2-Amino-2-deoxyisochorismate + L-Glutamate <=> Chorismate + L-Glutamine (R08956)
- Chorismate + L-Glutamine <=> Anthranilate + Pyruvate + L-Glutamate (R00986)
- Chorismate + L-Glutamine <=> 4-Amino-4-deoxychorismate + L-Glutamate (R01716)
- D-Glyceraldehyde 3-phosphate + D-Ribulose 5-phosphate + L-Glutamine <=> Pyridoxal phosphate + L-Glutamate + Orthophosphate + 3 H2O (R07456)
- 2-Oxoglutaramate + H2O <=> 2-Oxoglutarate + Ammonia (R00269)
- Biotin amide + H2O <=> Biotin + Ammonia (R01076)

Pathways
- Alanine, aspartate and glutamate metabolism (rn00250)
- Tetracycline biosynthesis (rn00253)
- Lysine degradation (rn00310)
- Arginine and proline metabolism (rn00330)
- Phenylalanine metabolism (rn00360)
- Tryptophan metabolism (rn00380)
- Cyanoamino acid metabolism (rn00460)
- D-Amino acid metabolism (rn00470)
- Glyoxylate and dicarboxylate metabolism (rn00630)
- Styrene degradation (rn00643)
- Nitrogen metabolism (rn00910)
- Aminoacyl-tRNA biosynthesis (rn00970)
- Metabolic pathways (rn01100)
- Biosynthesis of secondary metabolites (rn01110)
- Microbial metabolism in diverse environments (rn01120)
- Biosynthesis of amino acids (rn01230)

Orthologs
- glutamate synthase (NADH) [EC:1.4.1.14] (K00264)
- glutamate synthase (NADPH) large chain [EC:1.4.1.13] (K00265)
- glutamate synthase (NADPH) small chain [EC:1.4.1.13] (K00266)
- glutamate synthase (ferredoxin) [EC:1.4.7.1] (K00284)
- amidophosphoribosyltransferase [EC:2.4.2.14] (K00764)
- glutamine---fructose-6-phosphate transaminase (isomerizing) [EC:2.6.1.16] (K00820)
- L-asparaginase [EC:3.5.1.1] (K01424)
- glutaminase [EC:3.5.1.2] (K01425)
- amidase [EC:3.5.1.4] (K01426)
- 5-aminopentanamidase [EC:3.5.1.30] (K01506)
- anthranilate synthase / indole-3-glycerol phosphate synthase [EC:4.1.3.27 4.1.1.48] (K01656)
- anthranilate synthase component I [EC:4.1.3.27] (K01657)
- anthranilate synthase component II [EC:4.1.3.27] (K01658)
- imidazole glycerol-phosphate synthase [EC:4.3.2.10] (K01663)
- para-aminobenzoate synthetase component II [EC:2.6.1.85] (K01664)
- para-aminobenzoate synthetase component I [EC:2.6.1.85] (K01665)
- aspartate--ammonia ligase [EC:6.3.1.1] (K01914)
- glutamine synthetase [EC:6.3.1.2] (K01915)
- CTP synthase [EC:6.3.4.2] (K01937)
- NAD+ synthase (glutamine-hydrolysing) [EC:6.3.5.1] (K01950)
- GMP synthase (glutamine-hydrolysing) [EC:6.3.5.2] (K01951)
- phosphoribosylformylglycinamidine synthase [EC:6.3.5.3] (K01952)
- asparagine synthase (glutamine-hydrolysing) [EC:6.3.5.4] (K01953)
- carbamoyl-phosphate synthase [EC:6.3.5.5] (K01954)
- carbamoyl-phosphate synthase large subunit [EC:6.3.5.5] (K01955)
- carbamoyl-phosphate synthase small subunit [EC:6.3.5.5] (K01956)
- cobyrinic acid a,c-diamide synthase [EC:6.3.5.9 6.3.5.11] (K02224)
- adenosylcobyric acid synthase [EC:6.3.5.10] (K02232)
- aspartyl-tRNA(Asn)/glutamyl-tRNA(Gln) amidotransferase subunit A [EC:6.3.5.6 6.3.5.7] (K02433)
- aspartyl-tRNA(Asn)/glutamyl-tRNA(Gln) amidotransferase subunit B [EC:6.3.5.6 6.3.5.7] (K02434)
- aspartyl-tRNA(Asn)/glutamyl-tRNA(Gln) amidotransferase subunit C [EC:6.3.5.6 6.3.5.7] (K02435)
- imidazole glycerol-phosphate synthase subunit HisF [EC:4.3.2.10] (K02500)
- imidazole glycerol-phosphate synthase subunit HisH [EC:4.3.2.10] (K02501)
- glutamyl-tRNA(Gln) amidotransferase subunit E [EC:6.3.5.7] (K03330)
- para-aminobenzoate synthetase / 4-amino-4-deoxychorismate lyase [EC:2.6.1.85 4.1.3.38] (K03342)
- glutamyl-tRNA(Gln) amidotransferase subunit F [EC:6.3.5.7] (K03865)
- glutamin-(asparagin-)ase [EC:3.5.1.38] (K05597)
- pyridoxal 5'-phosphate synthase pdxS subunit [EC:4.3.3.6] (K06215)
- 2-oxoglutaramate amidase [EC:3.5.1.111] (K08590)
- pyridoxal 5'-phosphate synthase pdxT subunit [EC:4.3.3.6] (K08681)
- glutamyl-tRNA(Gln) amidotransferase subunit D [EC:6.3.5.7] (K09482)
- carbamoyl-phosphate synthase / aspartate carbamoyltransferase / dihydroorotase [EC:6.3.5.5 2.1.3.2 3.5.2.3] (K11540)
- carbamoyl-phosphate synthase / aspartate carbamoyltransferase [EC:6.3.5.5 2.1.3.2] (K11541)
- L-asparaginase / beta-aspartyl-peptidase [EC:3.5.1.1 3.4.19.5] (K13051)
- 2-amino-4-deoxychorismate synthase [EC:2.6.1.86] (K13063)
- anthranilate synthase/phosphoribosyltransferase [EC:4.1.3.27 2.4.2.18] (K13497)
- anthranilate synthase / indole-3-glycerol phosphate synthase / phosphoribosylanthranilate isomerase [EC:4.1.3.27 4.1.1.48 5.3.1.24] (K13501)
- anthranilate synthase [EC:4.1.3.27] (K13503)
- omega-amidase [EC:3.5.1.3] (K13566)
- para-aminobenzoate synthetase [EC:2.6.1.85] (K13950)
- amidotransferase [EC:6.3.5.-] (K14244)
- protein N-terminal asparagine amidohydrolase [EC:3.5.1.121] (K14662)
- 2-amino-4-deoxychorismate synthase [EC:2.6.1.86] (K20159)
- 2-amino-4-deoxychorismate synthase, glutamine amidotransferase component [EC:2.6.1.86] (K21175)
- protein N-terminal glutamine amidohydrolase [EC:3.5.1.122] (K21286)
- indoleacetamide hydrolase [EC:3.5.1.-] (K21801)
- phosphoribosylformylglycinamidine synthase subunit PurS [EC:6.3.5.3] (K23264)
- phosphoribosylformylglycinamidine synthase subunit PurQ / glutaminase [EC:6.3.5.3 3.5.1.2] (K23265)
- phosphoribosylformylglycinamidine synthase subunit PurL [EC:6.3.5.3] (K23269)
- phosphoribosylformylglycinamidine synthase subunit PurSL [EC:6.3.5.3] (K23270)
